Organism: Burkholderia ambifaria (strain ATCC BAA-244 / DSM 16087 / CCUG 44356 / LMG 19182 / AMMD) (Burkholderia cepacia (strain AMMD))

Member: Glycerol-3-phosphate dehydrogenase [NAD(P)+], gene gpsA (Bamb_2908), UniProt Q0BBK9, EC 1.1.1.94
  dihydroxyacetone phosphate + NADH + H(+) => sn-glycerol 3-phosphate + NAD(+) [RHEA:11092]
  dihydroxyacetone phosphate + NADPH + H(+) => sn-glycerol 3-phosphate + NADP(+) [RHEA:11096]
  Location: Cytoplasm
  Function: Catalyzes the reduction of the glycolytic intermediate dihydroxyacetone phosphate (DHAP) to sn-glycerol 3-phosphate (G3P), the key precursor for phospholipid synthesis.
  Evidence for the pathway: by sequence model

Pathway: glycerophospholipid metabolism (membrane lipid metabolism) in Burkholderia ambifaria (strain ATCC BAA-244 / DSM 16087 / CCUG 44356 / LMG 19182 / AMMD) (Burkholderia cepacia (strain AMMD)).
